# Lrrc8d
Organism: Mus musculus
Protein name: Volume-regulated anion channel subunit LRRC8D

Ligands in cell-cell communication lists:
- Arachidonic acid: listed by MEBOCOST; metabolite channel